crim1 (ZFIN:ZDB-GENE-040312-2)
Organism: Danio rerio
Type: Gene Ontology causal activity model

Annotated activities:
- crim1 acts causally upstream of or within blood vessel development [mutant phenotype: PMID 16524703]
- crim1 acts causally upstream of or within somitogenesis [mutant phenotype: PMID 16524703]
- crim1 acts causally upstream of or within notochord morphogenesis [mutant phenotype: PMID 16524703]